A KEGG ortholog group

Pathways:
- Neuroactive ligand signaling (map04082)
- Synaptic vesicle cycle (map04721)
- GABAergic synapse (map04727)

Diseases:
- Myoclonic-atonic epilepsy (H02361)

Functional classification:
- KEGG Orthology (KO) > Brite Hierarchies > Protein families: signaling and cellular processes > Transporters
- Transporters > Solute carrier family (SLC) > SLC6: Sodium- and chloride-dependent neurotransmitter transporter

This ortholog is solute carrier family 6 (neurotransmitter transporter, GABA) member 1.
KEGG ortholog K05034
Symbol: SLC6A1, GAT1

Genes in model organisms:
- Homo sapiens (human): SLC6A1
- Mus musculus (house mouse): Slc6a1
- Drosophila melanogaster (fruit fly): Gat
- Caenorhabditis elegans (nematode): snf-11, snf-3
- Rattus norvegicus (rat): Slc6a1
- Danio rerio (zebrafish): slc6a1b, slc6a1a

Cross-references:
- GO: 0005332
- TC: 2.A.22.3.2

References:
- Conti F et al. GABA transporters in the mammalian cerebral cortex: localization, development and pathological implications. Brain Res Brain Res Rev 45:196-212 (2004) doi:10.1016/j.brainresrev.2004.03.003
- Hahn MK and Blakely RD. The functional impact of SLC6 transporter genetic variation. Annu Rev Pharmacol Toxicol 47:401-41 (2007) doi:10.1146/annurev.pharmtox.47.120505.105242
- Thimgan MS et al. Comparative sequence analysis and tissue localization of members of the SLC6 family of transporters in adult Drosophila melanogaster. J Exp Biol 209:3383-404 (2006) doi:10.1242/jeb.02328
